Pathways involved in mesenchymal cell proliferation and differentiation induced by G protein coupled receptors (GPCRs)
Muscarinic receptor signaling in the pathophysiology of asthma and COPD. Reinoud Gosens, et al. Respir Res. 2006;7(1):73-73. PMC1479816, Figure 3

Pathways involved in mesenchymal cell proliferation and differentiation induced by G protein coupled receptors (GPCRs). G protein coupled muscarinic receptors activate signaling cascades resulting in p42/p44 MAP kinase (MAPK), Rho-kinase and phosphatidyl-inositol-3-kinase (PI3K) activity. In addition, the signaling output of receptor tyrosine kinases (RTKs) is enhanced. Activation of the PI3K pathway appears to be particularly important in mesenchymal cell proliferation and differentiation. With Akt and mammalian target of rapamycin (mTOR) as signaling intermediates, PI3K activates p70S6K, which is involved in ribosome mediated protein translation. p42/p44 MAPK, activated by the sequential activation of Ras, Raf and MEK, also activates p70S6K and plays an important role in the induction of transcription factors involved in cell cycle progression. Rho-kinase activated transcription factors also play a central role in smooth muscle specific gene transcription, ultimately mediating the accumulation of contractile and contraction regulatory proteins. See the text for further detail.

Automatic matches of the figure's words to Homo sapiens gene names (unchecked): GRB2, RHOA, MTOR, RHO
